Text mining of the figure suggests these Homo sapiens genes: CNP, CA1, TRPC6, GC, RHOA, APP, SRF, GATA4, PAM, SRC, 100187907, MALL

Caption: Functional enrichment analysis of the HDAC3 gene (WebGestalt). (a–c) The main molecular functions, biological processes, and cell components related to the biology of HDAC3 were identified by the GO database. (d) KEGG annotation of the thyroid hormone signaling pathway. (e) KEGG annotation of the cGMP-PKG pathway.
Paper: Expression and Regulation Network of HDAC3 in Acute Myeloid Leukemia and the Implication for Targeted Therapy Based on Multidataset Data Mining. Minhua Li, et al. Comput Math Methods Med. 2022;2022:4703524. PMC8966751, F4
Pathway figure: Expression and Regulation Network of HDAC3 in Acute Myeloid Leukemia and the Implication for Targeted Therapy Based on Multidataset Data Mining
